Inhibition, organic anion-transporting polypeptide 1C1 (OATP1C1)
Key event 2376, AOP-Wiki

Level of organisation: Molecular
Downstream events: Brain thyroid hormone (T4/T3) decreased

Part of:
- Decreased thyroid hormone levels in the brain regulated via transport, metabolism and TR activation leading to decreased cognition and motor function (AOP 610, as molecular initiating event)